ic_1306: Exchange
Organism: Escherichia coli CFT073
3 reactions and 3 genes.

- 2 Reduced glutathione + Hydrogen peroxide => Oxidized glutathione + 2 H2O in the cytosol. Glutathione peridoxase (EC 1.11.1.9), encoded by C_RS09965. Rhea 16833, 16836; KEGG R00274; MetaNetX MNXR100446.
- O-Acetyl-L-serine + Thiosulfate => Acetate + S-Sulfo-L-cysteine in the cytosol. O-acetyl-L-serine sulfhydrylase (EC 2.5.1.47), encoded by C_RS14040. Rhea 30891, 30893; KEGG R03132; MetaNetX MNXR95415.
- Agmatine [periplasm] + Putrescine [cytosol] <=> Agmatine [cytosol] + Putrescine [periplasm]. Agmatine/putrescine antiporter (periplasm), encoded by C_RS03065. MetaNetX MNXR95553.

Genes: C_RS09965, C_RS14040, C_RS03065